Reaction: 1-22:6(4Z,7Z,10Z,13Z,16Z,19Z)-2-lysophosphatidylcholine + Triacylglycerol (16:0/16:0/18:3(6Z,9Z,12Z)) = Phosphatidylcholine(22:6(4Z,7Z,10Z,13Z,16Z,19Z)/18:3(6Z,9Z,12Z)) + 1,2-dihexadecanoyl-sn-glycerol
Not balanced or not checked.
Compounds:
- 1-22:6(4Z,7Z,10Z,13Z,16Z,19Z)-2-lysophosphatidylcholine (MNXM1091655; biggM:1agpc226)
- Triacylglycerol (16:0/16:0/18:3(6Z,9Z,12Z)) (MNXM1094175; biggM:tag160160183n6)
- Phosphatidylcholine(22:6(4Z,7Z,10Z,13Z,16Z,19Z)/18:3(6Z,9Z,12Z)) (MNXM1093816; biggM:pc226n3183n6)
- 1,2-dihexadecanoyl-sn-glycerol (MNXM3132; chebi:82929), C35H68O5, charge 0, SMILES CCCCCCCCCCCCCCCC(=O)OC[C@H](CO)OC(=O)CCCCCCCCCCCCCCC

The same reaction in each source database:
- BiGG: 1-22:6(4Z,7Z,10Z,13Z,16Z,19Z)-2-lysophosphatidylcholine + Triacylglycerol (16:0/16:0/18:3(6Z,9Z,12Z)) = 1,2-Diacyl-sn-glycerol (dihexadecanoyl, n-C16:0) + Phosphatidylcholine(22:6(4Z,7Z,10Z,13Z,16Z,19Z)/18:3(6Z,9Z,12Z))

Names: Phospholipid: diacylglycerol acyltransferase (16:0/16:0/18:3(6Z,9Z,12Z))

Source identifiers: BiGG PLDAGAT_PALM_PALM_GLNA_PC_8_c
MetaNetX MNXR162051
